Relations of Homo sapiens beta-D-galactoside in HumanCyc, through Pathway Commons
Pathway Commons derived these pairs by rule from the database's reactions. Any PMIDs belong to those reactions, and may not test the pair.

beta-D-galactoside is used to produce D-galactopyranose.